A human disease entry

Genes:
- (CHN1) EGR2 (early growth response 2)
- (CHN2) MPZ (myelin protein zero)
- (CHN3) CNTNAP1 (contactin associated protein 1)

Pathways:
- Cell adhesion molecule (CAM) interaction (hsa04514)
- C-type lectin receptor signaling pathway (hsa04625)
- IGSF CAM signaling (hsa04517)

Networks:
- IgSF CAM signaling (nt06546)

This disease is Congenital hypomyelinating neuropathy.
KEGG disease H02357
Category: Nervous system disease

Congenital hypomyelinating neuropathy (CHN) is a rare congenital neuropathy, often accompanied by arthrogryposis, that is characterized by prenatal onset, areflexia, hypotonia, hypomyelination, and slowed nerve conduction velocities. Previous reports of genetic analyses of patients have described mutations in genes known to be important in myelination.

Classification:
- Human diseases in ICD-11 classification > 08 Diseases of the nervous system > Disorders of nerve root, plexus or peripheral nerves > Hereditary neuropathy > 8C20  Hereditary motor and sensory neuropathy
- Pathway-based classification of diseases > Cellular processes > nt06546  IgSF CAM signaling

Cross-references:
- ICD-11: 8C20.0
- MeSH: C535301
- OMIM: 605253 618184 618186

References:
- Funalot B et al. Homozygous deletion of an EGR2 enhancer in congenital amyelinating neuropathy. Ann Neurol 71:719-23 (2012) doi:10.1002/ana.23527
- Szigeti K et al. Disturbance of muscle fiber differentiation in congenital hypomyelinating neuropathy caused by a novel myelin protein zero mutation. Ann Neurol 54:398-402 (2003) doi:10.1002/ana.10681
- Mehta P et al. Novel mutation in CNTNAP1 results in congenital hypomyelinating neuropathy. Muscle Nerve 55:761-765 (2017) doi:10.1002/mus.25416
